A compound

[Properties]
Formula: C6H8N2O2
Exact mass: 140.0586
Mol weight: 140.14

[Reactions]
Methylimidazole acetaldehyde + NAD+ + H2O <=> this compound + NADH + H+ (R04996, EC 1.2.1.5)

[Pathways]
Histidine metabolism (map00340)
Metabolic pathways (map01100)

This compound is Methylimidazoleacetic acid.
KEGG compound C05828
Also called: Tele-methylimidazoleacetic acid; 1-Methyl-4-imidazoleacetic acid; 1-Methylimidazole-4-acetate; Methylimidazoleacetate

[Cross-references]
CAS: 2625-49-2
PubChem: 8122
ChEBI: 1606
J-GLOBAL: J257.475F
